Pathway: CTP biosynthesis via de novo pathway
Organism: Drosophila pseudoobscura pseudoobscura (Fruit fly)

Class: Pyrimidine metabolism

Sub-pathway: CTP from UDP
Step 2 of 2: CTP synthase, gene Ctps, UniProt Q2M197, EC 6.3.4.2
  UTP + L-glutamine + ATP + H2O = CTP + L-glutamate + ADP + phosphate + 2 H(+) [RHEA:26426]
